Beta-1,3-galactosyltransferase 6 (gene B3GALT6, UniProt Q96L58, HMDBP03281, locus 1p36.33); also called Beta-1,3-GalTase 6, Beta3Gal-T6, Beta3GalT6, GAG GalTII, Galactosyltransferase II, Galactosylxylosylprotein 3-beta-galactosyltransferase, UDP-Gal:betaGal beta 1,3-galactosyltransferase polypeptide 6

Organism: Homo sapiens
EC: 2.4.1.134
Location: Single-pass type II membrane protein; Golgi apparatus; Golgi stack membrane
General function: Involved in galactosyltransferase activity
Specific function: Beta-1,3-galactosyltransferase that transfers galactose from UDP-galactose to substrates with a terminal beta-linked galactose residue. Has a preference for galactose-beta-1,4-xylose that is found in the linker region of glycosaminoglycans, such as heparan sulfate and chondroitin sulfate. Has no activity towards substrates with terminal glucosamine or galactosamine residues.
Domains: Galactosyl_T (PF01762)

Reactions:
Uridine diphosphategalactose + 4-beta-D-galactosyl-O-beta-D-xylosyl-[protein] = Uridine 5'-diphosphate + 3-beta-D-galactosyl-4-beta-D-galactosyl-O-beta-D-xylosyl-[protein] (experimental data)
UDP-D-galactose+ = UDP+ (experimental data; R05927)

Associated metabolites:
Manganese; Chondroitin; Heparan sulfate; Poly-N-acetyllactosamine; Uridine diphosphategalactose; Uridine 5'-diphosphate

Pathways:
chondroitin sulfate biosynthesis; Glycosaminoglycan biosynthesis - chondroitin sulfate / dermatan sulfate (map00532); Glycosaminoglycan biosynthesis - heparan sulfate / heparin (map00534); heparan sulfate biosynthesis

Gene Ontology:
Biological process: heparan sulfate proteoglycan biosynthetic process; chondroitin sulfate metabolic process; carbohydrate metabolic process; glycosaminoglycan biosynthetic process; chondroitin sulfate biosynthetic process; protein glycosylation
Cellular component: Golgi membrane; Golgi medial cisterna; integral to membrane; Golgi cisterna membrane
Component: membrane; cell part
Function: galactosyltransferase activity; transferase activity, transferring hexosyl groups; transferase activity, transferring glycosyl groups; transferase activity; catalytic activity
Molecular function: galactosylxylosylprotein 3-beta-galactosyltransferase activity; UDP-galactosyltransferase activity; UDP-galactose:beta-N-acetylglucosamine beta-1,3-galactosyltransferase activity
Process: protein amino acid glycosylation; protein modification process; macromolecule modification; macromolecule metabolic process; metabolic process

References:
PMID 16710414, PMID 11551958, PMID 9892646